Mir672 (MGI:MGI:3629959)
Organism: Mus musculus
Type: Gene Ontology causal activity model

Annotated activities:
- Mir672 acts causally upstream of or within cellular response to leukemia inhibitory factor [expression pattern: PMID 20439489]
- Mir672 acts causally upstream of or within cellular response to estrogen stimulus [direct assay: PMID 18791161]
- Mir672 acts causally upstream of or within cellular response to lipopolysaccharide [direct assay: PMID 21247879]
- Mir672 acts causally upstream of or within female sex differentiation [expression pattern: PMID 23946534]
- Mir672 acts causally upstream of or within long-term synaptic potentiation [expression pattern: PMID 25858512]